Protein: Sstr2 (somatostatin receptor 2)
Species: Rattus norvegicus
Database: PhosphoSitePlus regulatory sites
Protein type: GPCR, family 1; Membrane protein, integral; Membrane protein, multi-pass; Receptor, GPCR
UniProt: P30680

Modified sites with a known effect (4):
- T353 phosphorylation: DKSRLNEtTETQRTL | function: activity, induced; intracellular localization; receptor internalization, altered | process: signaling pathway regulation | note: Dephosphorylation is initiated directly after  receptor activation at or near the  plasma membrane;  leads to disruption  of  the  ?-arrestin- GPCR complex | PMID 21493671; 21795688
- T354 phosphorylation: KSRLNETtETQRTLL | function: activity, induced; intracellular localization; receptor internalization, altered | process: signaling pathway regulation | note: Dephosphorylation is initiated directly after  receptor activation at or near the  plasma membrane;  leads to disruption  of  the  ?-arrestin- GPCR complex | PMID 21493671; 21795688
- T356 phosphorylation: RLNETTEtQRTLLNG | function: activity, induced; intracellular localization; receptor internalization, altered | process: signaling pathway regulation | note: Dephosphorylation is initiated directly after  receptor activation at or near the  plasma membrane;  leads to disruption  of  the  ?-arrestin- GPCR complex | PMID 20051480; 21795688
- T359 phosphorylation: ETTETQRtLLNGDLQ | function: activity, induced; intracellular localization; receptor internalization, altered | process: signaling pathway regulation | note: Dephosphorylation is initiated directly after  receptor activation at or near the  plasma membrane;  leads to disruption  of  the  ?-arrestin- GPCR complex | PMID 20051480; 21795688
